Organism: Homo sapiens

Regulation collected from pathway and interaction resources:
- Binding partners, no direction known: SH3KBP1 [HPRD, Lit-BM-17; PMID 15147912]

Intercellular roles and location: intracellular

Target: ARHGAP27
Identifier: Q6ZUM4
Protein name: Rho GTPase-activating protein 27